Caption: Regulatory mechanism of lncRNAs. (A) Sub-network of key lncRNAs and their regulatory pathways. (B) Dilated cardiomyopathy pathway, determined using the Kyoto Encyclopedia of Genes and Genomes database. Red stars indicate proteins, that are potentially regulated by lncRNAs. lncRNA, long non-coding RNA.
Paper: Differential lncRNA-mRNA co-expression network analysis revealing the potential regulatory roles of lncRNAs in myocardial infarction. PING WANG, et al. Mol Med Rep. 2016 Feb;13(2):1195-1203. PMC4732855, F4
Pathway figure: Regulatory mechanism of lncRNAs
